Cofactor and Prosthetic Group Biosynthesis in Escherichia coli O55:H7 str. CB9615 (part 1 of 2)
Subsystem of iG2583_1286, a genome-scale metabolic model of Escherichia coli O55:H7 str. CB9615. It holds 225 reactions and 179 genes.

- Apoprotein + Coenzyme A -> Acyl carrier protein + H+ + Adenosine 3',5'-bisphosphate in the cytosol. Acyl-carrier protein synthase (EC 2.7.8.7), encoded by acpT or acpS. MetaNetX MNXR95403.
- Chorismate + L-Glutamine -> 4-amino-4-deoxychorismate + L-Glutamate in the cytosol. 4-amino-4-deoxychorismate synthase (EC 2.6.1.85), encoded by pabA and pabB. Rhea 11672, 11675; KEGG R01716; MetaNetX MNXR95440.
- 4-amino-4-deoxychorismate -> 4-Aminobenzoate + H+ + Pyruvate in the cytosol. 4-aminobenzoate synthase (EC 4.1.3.38), encoded by pabC. Rhea 16201, 16203; KEGG R05553; MetaNetX MNXR95436.
- 4-Aminobenzoate + 6-hydroxymethyl-dihydropterin pyrophosphate -> Dihydropteroate + Diphosphate in the cytosol. Dihydropteroate synthase (EC 2.5.1.15), encoded by folP. Rhea 19950, 19949; KEGG R03067; MetaNetX MNXR140085.
- ATP + Dihydropteroate + L-Glutamate -> ADP + 7,8-Dihydrofolate + H+ + Phosphate in the cytosol. Dihydrofolate synthase (EC 6.3.2.12, 6.3.2.17), encoded by folC. Rhea 23585, 23587; KEGG R02237; MetaNetX MNXR140043.
- 7,8-Dihydrofolate + H+ + Nicotinamide adenine dinucleotide phosphate - reduced <-> Nicotinamide adenine dinucleotide phosphate + 5,6,7,8-Tetrahydrofolate in the cytosol. Dihydrofolate reductase (EC 1.5.1.3), encoded by folM or folA. Rhea 15010, 15009; KEGG R00939; MetaNetX MNXR97401.
- Glyceraldehyde 3-phosphate + H+ + Pyruvate -> CO2 + 1-deoxy-D-xylulose 5-phosphate in the cytosol. 1-deoxy-D-xylulose 5-phosphate synthase (EC 2.2.1.7), encoded by dxs. Rhea 12605, 12607; KEGG R05636; MetaNetX MNXR97831.
- 1-deoxy-D-xylulose 5-phosphate + H+ + Nicotinamide adenine dinucleotide phosphate - reduced -> 2-C-methyl-D-erythritol 4-phosphate + Nicotinamide adenine dinucleotide phosphate in the cytosol. 1-deoxy-D-xylulose reductoisomerase (EC 1.1.1.267), encoded by dxr. Rhea 13720, 13717; KEGG R05688; MetaNetX MNXR97830.
- 2-C-methyl-D-erythritol 4-phosphate + CTP + H+ -> 4-(cytidine 5'-diphospho)-2-C-methyl-D-erythritol + Diphosphate in the cytosol. 2-C-methyl-D-erythritol 4-phosphate cytidylyltransferase (EC 2.7.7.60), encoded by ispD. Rhea 13430, 13429; KEGG R05633; MetaNetX MNXR96807.
- 4-(cytidine 5'-diphospho)-2-C-methyl-D-erythritol + ATP -> 2-phospho-4-(cytidine 5'-diphospho)-2-C-methyl-D-erythritol + ADP + H+ in the cytosol. 4-(cytidine 5'-diphospho)-2-C-methyl-D-erythritol kinase (EC 2.7.1.148), encoded by ispE. Rhea 18437, 18440; KEGG R05634; MetaNetX MNXR96558.
- 2-phospho-4-(cytidine 5'-diphospho)-2-C-methyl-D-erythritol -> 2-C-methyl-D-erythritol 2,4-cyclodiphosphate + CMP in the cytosol. 2-C-methyl-D-erythritol 2,4-cyclodiphosphate synthase (EC 4.6.1.12), encoded by ispF. Rhea 23864, 23867; KEGG R05637; MetaNetX MNXR101424.
- 2-C-methyl-D-erythritol 2,4-cyclodiphosphate + 2 Flavodoxin reduced + H+ -> 2 Flavodoxin semi oxidized + 1-hydroxy-2-methyl-2-(E)-butenyl 4-diphosphate + H2O in the cytosol. 2C-methyl-D-erythritol 2,4 cyclodiphosphate dehydratase, encoded by (fldB and ispG) or (fldA and ispG). MetaNetX MNXR101450.
- 1-hydroxy-2-methyl-2-(E)-butenyl 4-diphosphate + H+ + Nicotinamide adenine dinucleotide - reduced -> Dimethylallyl diphosphate + H2O + Nicotinamide adenine dinucleotide in the cytosol. 1-hydroxy-2-methyl-2-(E)-butenyl 4-diphosphate reductase (dmpp) (EC 1.17.1.2), encoded by ispH. MetaNetX MNXR97524.
- Dimethylallyl diphosphate + Isopentenyl diphosphate -> Geranyl diphosphate + Diphosphate in the cytosol. Dimethylallyltranstransferase (EC 2.5.1.1), encoded by ispA. Rhea 22410, 22409; KEGG R01658; MetaNetX MNXR97512.
- Geranyl diphosphate + Isopentenyl diphosphate -> Farnesyl diphosphate + Diphosphate in the cytosol. Geranyltranstransferase (EC 2.5.1.10), encoded by ispA. Rhea 19361, 19364; KEGG R02003; MetaNetX MNXR99634.
- Farnesyl diphosphate + H2O + Protoheme -> Heme O + Diphosphate in the cytosol. Heme O synthase (EC 2.5.1.-), encoded by cyoE. Rhea 28073, 28070; KEGG R07411; MetaNetX MNXR100596.
- Farnesyl diphosphate + 5 Isopentenyl diphosphate -> All-trans-Octaprenyl diphosphate + 5 Diphosphate in the cytosol. Octaprenyl pyrophosphate synthase (EC 2.5.1.90), encoded by ispB. Rhea 27801, 27799; KEGG R09248; MetaNetX MNXR102153.
- 1,4-Dihydroxy-2-naphthoate + H+ + All-trans-Octaprenyl diphosphate -> 2-Demethylmenaquinol 8 + CO2 + Diphosphate in the cytosol. 1,4-dihydroxy-2-naphthoate octaprenyltransferase (EC 2.5.1.74), encoded by menA. Rhea 30101, 30100; MetaNetX MNXR97408.
- 2-Demethylmenaquinol 8 + S-Adenosyl-L-methionine -> S-Adenosyl-L-homocysteine + H+ + Menaquinol 8 in the cytosol. S-adenosylmethione:2-demthylmenaquinole methyltransferase (menaquinone 8) (EC 2.1.1.163), encoded by ubiE. Rhea 30064, 30063; MetaNetX MNXR95819.
- 4-Hydroxybenzoate + All-trans-Octaprenyl diphosphate -> 3-Octaprenyl-4-hydroxybenzoate + Diphosphate in the cytosol. Hydroxybenzoate octaprenyltransferase (EC 2.5.1.39), encoded by ubiA. Rhea 27783, 27785; KEGG R05615; MetaNetX MNXR100566.
- 3-Octaprenyl-4-hydroxybenzoate + H+ -> 2-Octaprenylphenol + CO2 in the cytosol. Octaprenyl-hydroxybenzoate decarboxylase (EC 4.1.1.98), encoded by ubiD and ubiX. Rhea 27778, 27780; KEGG R04986; MetaNetX MNXR102201.
- 2-Octaprenylphenol + 0.5 O2 -> 2-Octaprenyl-6-hydroxyphenol in the cytosol. 2-Octaprenylphenol hydroxylase, encoded by ubiB. MetaNetX MNXR102203.
- 2-Octaprenyl-6-hydroxyphenol + S-Adenosyl-L-methionine -> 2-Octaprenyl-6-methoxyphenol + S-Adenosyl-L-homocysteine + H+ in the cytosol. 2-octaprenyl-6-hydroxyphenol methylase (EC 2.1.1.222), encoded by ubiG. Rhea 27772, 27773; KEGG R04988; MetaNetX MNXR102170.
- 2-Octaprenyl-6-methoxyphenol + 0.5 O2 -> 2-Octaprenyl-6-methoxy-1,4-benzoquinol in the cytosol. 2-octaprenyl-6-methoxyphenol hydroxylase, encoded by ubiH. MetaNetX MNXR138671.
- 2-Octaprenyl-6-methoxy-1,4-benzoquinol + S-Adenosyl-L-methionine -> 2-Octaprenyl-3-methyl-6-methoxy- 1,4-benzoquinol + S-Adenosyl-L-homocysteine + H+ in the cytosol. 2-Octaprenyl-6-methoxy-benzoquinol methylase (EC 2.1.1.201), encoded by ubiE. Rhea 27774, 27777; MetaNetX MNXR115030.
- 2-Octaprenyl-3-methyl-6-methoxy- 1,4-benzoquinol + 0.5 O2 -> 2-Octaprenyl-3-methyl-5-hydroxy-6-methoxy-1,4-benzoquinol in the cytosol. 2-Octaprenyl-3-methyl-6-methoxy-1,4-benzoquinol hydroxylase, encoded by ubiF. MetaNetX MNXR138669.
- 2-Octaprenyl-3-methyl-5-hydroxy-6-methoxy-1,4-benzoquinol + S-Adenosyl-L-methionine -> S-Adenosyl-L-homocysteine + H+ + Ubiquinol-8 in the cytosol. 3-Dimethylubiquinonol 3-methyltransferase (EC 2.1.1.64), encoded by ubiG. Rhea 28682, 28680; MetaNetX MNXR97527.
- 2-Octaprenyl-3-methyl-6-methoxy- 1,4-benzoquinol + 2 ATP + 3 H2O + Nicotinamide adenine dinucleotide -> 2-Octaprenyl-3-methyl-5-hydroxy-6-methoxy-1,4-benzoquinol + 2 ADP + 3 H+ + Nicotinamide adenine dinucleotide - reduced + 2 Phosphate in the cytosol. 2-Octaprenyl-3-methyl-6-methoxy-1,4-benzoquinol hydroxylase (anaerobic), no gene assigned. MetaNetX MNXR138670.
- 2-Octaprenyl-6-methoxyphenol + 2 ATP + 3 H2O + Nicotinamide adenine dinucleotide -> 2-Octaprenyl-6-methoxy-1,4-benzoquinol + 2 ADP + 3 H+ + Nicotinamide adenine dinucleotide - reduced + 2 Phosphate in the cytosol. 2-octaprenyl-6-methoxyphenol hydroxylase (anaerobic), no gene assigned. MetaNetX MNXR138672.
- 2-Octaprenylphenol + 2 ATP + 3 H2O + Nicotinamide adenine dinucleotide -> 2-Octaprenyl-6-hydroxyphenol + 2 ADP + 3 H+ + Nicotinamide adenine dinucleotide - reduced + 2 Phosphate in the cytosol. 2-Octaprenylphenol hydroxylase (anaerobic), no gene assigned. MetaNetX MNXR102204.
- Farnesyl diphosphate + 8 Isopentenyl diphosphate -> 8 Diphosphate + Undecaprenyl diphosphate in the cytosol. Undecaprenyl diphosphate synthase (EC 2.5.1.31), encoded by ispU. MetaNetX MNXR105043.
- Isopentenyl diphosphate <-> Dimethylallyl diphosphate in the cytosol. Isopentenyl-diphosphate D-isomerase (EC 5.3.3.2), encoded by idi. Rhea 23286, 23287; KEGG R01123; MetaNetX MNXR100796.
- 1-hydroxy-2-methyl-2-(E)-butenyl 4-diphosphate + H+ + Nicotinamide adenine dinucleotide - reduced -> H2O + Isopentenyl diphosphate + Nicotinamide adenine dinucleotide in the cytosol. 1-hydroxy-2-methyl-2-(E)-butenyl 4-diphosphate reductase (ipdp) (EC 1.17.1.2), encoded by ispH. MetaNetX MNXR100874.
- 2-C-methyl-D-erythritol 2,4-cyclodiphosphate + Nicotinamide adenine dinucleotide - reduced -> 1-hydroxy-2-methyl-2-(E)-butenyl 4-diphosphate + H2O + Nicotinamide adenine dinucleotide in the cytosol. 2C-methyl-D-erythritol 2,4 cyclodiphosphate dehydratase, encoded by ispG. MetaNetX MNXR101448.
- 1-deoxy-D-xylulose 5-phosphate + Nicotinamide adenine dinucleotide + O-Phospho-4-hydroxy-L-threonine -> CO2 + 2 H2O + H+ + Nicotinamide adenine dinucleotide - reduced + Pyridoxine 5'-phosphate + Phosphate in the cytosol. Pyridoxine 5'-phosphate synthase, encoded by pdxA and pdxJ. MetaNetX MNXR102439.
- Nicotinamide adenine dinucleotide + Pyridoxine 5'-phosphate -> H+ + Nicotinamide adenine dinucleotide - reduced + Pyridoxal 5'-phosphate in the cytosol. Pyridoxine 5'-phosphate oxidase (anaerboic, no gene assigned. MetaNetX MNXR102437.
- D-Alanine + Pyridoxal 5'-phosphate -> Pyridoxamine 5'-phosphate + Pyruvate in the cytosol. D-alanine transaminase, encoded by glyA or ltaE. Rhea 28565, 28562; KEGG R01147; MetaNetX MNXR95697.
- H2O + Pyridoxamine 5'-phosphate -> Phosphate + Pyridoxamine in the cytosol. Hypothetical enyme (EC 3.1.3.74), no gene assigned. Rhea 25135, 25138; KEGG R02494; MetaNetX MNXR100763.
- ATP + Pyridoxamine -> ADP + H+ + Pyridoxamine 5'-phosphate in the cytosol. Pyridoxamine kinase (EC 2.7.1.35), encoded by pdxK. Rhea 25104, 25106; KEGG R02493; MetaNetX MNXR103357.
- H2O + O2 + Pyridoxamine 5'-phosphate -> Hydrogen peroxide + Ammonium + Pyridoxal 5'-phosphate in the cytosol. Pyridoxamine 5'-phosphate oxidase (EC 1.4.3.5), encoded by pdxH. Rhea 15818, 15819; KEGG R00277; MetaNetX MNXR103355.
- L-Alanine + Pyridoxal 5'-phosphate -> Pyridoxamine 5'-phosphate + Pyruvate in the cytosol. Alanine transaminase, encoded by ltaE or glyA. Rhea 30025, 30026; MetaNetX MNXR95699.
- H2O + Pyridoxal 5'-phosphate -> Phosphate + Pyridoxal in the cytosol. Pyridoxal 5-phosphate phosphatase (EC 3.1.3.74), encoded by cof or yigL or ybhA. Rhea 20536, 20535; KEGG R00173; MetaNetX MNXR103368.
- ATP + Pyridoxal -> ADP + H+ + Pyridoxal 5'-phosphate in the cytosol. Pyridoxal kinase (EC 2.7.1.35), encoded by pdxY or pdxK. Rhea 10225, 10227; KEGG R00174; MetaNetX MNXR103361.
- O2 + Pyridoxine 5'-phosphate -> Hydrogen peroxide + Pyridoxal 5'-phosphate in the cytosol. Pyridoxine 5'-phosphate oxidase (EC 1.4.3.5), encoded by pdxH. Rhea 15151, 15149; KEGG R00278; MetaNetX MNXR102438.
- H2O + Pyridoxine 5'-phosphate -> Phosphate + Pyridoxine in the cytosol. Pyridoxine 5-phosphate phosphatase (EC 3.1.3.74), encoded by ybhA. Rhea 25114, 25113; KEGG R01911; MetaNetX MNXR102440.
- ATP + Pyridoxine -> ADP + H+ + Pyridoxine 5'-phosphate in the cytosol. Pyridoxine kinase (EC 2.7.1.35), encoded by pdxK. Rhea 25111, 25110; KEGG R01909; MetaNetX MNXR103362.
- ATP + Dehydroglycine + 1-deoxy-D-xylulose 5-phosphate + H+ + IscS with bound sulfur + Nicotinamide adenine dinucleotide phosphate - reduced -> 4-Methyl-5-(2-phosphoethyl)-thiazole + AMP + CO2 + 2 H2O + IscS sulfur acceptor protein + Nicotinamide adenine dinucleotide phosphate + Diphosphate in the cytosol. Thiazole phosphate synthesis, encoded by iscS and thiF and thiH and thiI and thiS. MetaNetX MNXR104861.
- 2-Methyl-4-amino-5-hydroxymethylpyrimidine diphosphate + 4-Methyl-5-(2-phosphoethyl)-thiazole + H+ -> Diphosphate + Thiamin monophosphate in the cytosol. Thiamine-phosphate diphosphorylase (EC 2.5.1.3), encoded by thiE. Rhea 22328, 22329; KEGG R03223; MetaNetX MNXR104908.
- ATP + Thiamin monophosphate -> ADP + Thiamine diphosphate in the cytosol. Thiamine-phosphate kinase (EC 2.7.4.16), encoded by thiL. Rhea 15913, 15916; KEGG R00617; MetaNetX MNXR104907.
- H2O + Thiamine diphosphate -> H+ + Phosphate + Thiamin monophosphate in the cytosol. Thiamin pyrophosphatase (EC 3.6.1.-, 3.6.1.15), encoded by nudJ. Rhea 27998, 28000; KEGG R00615; MetaNetX MNXR104756.
- ADP + H+ + Thiamine diphosphate -> Adenosine thiamine triphosphate + Phosphate in the cytosol. ThDP adenylyl transferase (EC 2.7.7), no gene assigned. Rhea 35246, 35244; MetaNetX MNXR105006.
- L-Cysteine + IscS sulfur acceptor protein -> L-Alanine + IscS with bound sulfur in the cytosol. ISC Cysteine desulfuration, encoded by iscS. MetaNetX MNXR100790.
- L-Alanine + Pimeloyl-[acyl-carrier protein] -> 8-Amino-7-oxononanoate + Acyl carrier protein + CO2 in the cytosol. 8-amino-7-oxononanoate synthase (EC 2.3.1.47), encoded by bioF. KEGG R10124; MetaNetX MNXR95855.
- 8-Amino-7-oxononanoate + S-Adenosyl-L-methionine <-> S-Adenosyl-4-methylthio-2-oxobutanoate + 7,8-Diaminononanoate in the cytosol. Adenosylmethionine-8-amino-7-oxononanoate transaminase (EC 2.6.1.62), encoded by bioA. Rhea 16863, 16861; KEGG R03231; MetaNetX MNXR95806.
- ATP + CO2 + 7,8-Diaminononanoate -> ADP + Dethiobiotin + 3 H+ + Phosphate in the cytosol. Dethiobiotin synthase (EC 6.3.3.3), encoded by bioD. Rhea 15807, 15808; KEGG R03182; MetaNetX MNXR97180.
- [2Fe-2S] iron-sulfur cluster + S-Adenosyl-L-methionine + Dethiobiotin -> [2Fe-1S] desulfurated iron-sulfur cluster + Biotin + 5'-Deoxyadenosine + H+ + L-Methionine in the cytosol. Biotin synthase, encoded by bioB. MetaNetX MNXR96344.
- [2Fe-1S] desulfurated iron-sulfur cluster + IscS with bound sulfur + IscU scaffold protein -> 4 H+ + IscS sulfur acceptor protein + IscU with bound [2Fe-2S] cluster in the cytosol. ISC [2Fe-2S] regeneration, encoded by iscS and iscU. MetaNetX MNXR100766.
- Flavin adenine dinucleotide reduced + 2 Fe2+ + 2 IscS with bound sulfur + IscU with bound [2Fe-2S] cluster -> Flavin adenine dinucleotide oxidized + 6 H+ + 2 IscS sulfur acceptor protein + IscU with two bound [2Fe-2S] clusters in the cytosol. ISC [2Fe-2S] Synthesis II, encoded by cyaY and iscS and iscU. MetaNetX MNXR100768.
- Flavin adenine dinucleotide reduced + 2 H+ + IscU with two bound [2Fe-2S] clusters -> Flavin adenine dinucleotide oxidized + IscU with bound [4Fe-4S] cluster in the cytosol. ISC [4Fe-4S] Reduction, encoded by iscU. MetaNetX MNXR100770.
- 4 H+ + IscU with bound [4Fe-4S] cluster -> [4Fe-4S] iron-sulfur cluster + IscU scaffold protein in the cytosol. ISC [4Fe-4S] Transfer, encoded by iscA and iscU. MetaNetX MNXR100771.
- 2 [4Fe-4S] iron-sulfur cluster + Hydrogen peroxide + 2 H+ -> 2 [3Fe-4S] damaged iron-sulfur cluster + 2 Iron (Fe3+) + 2 H2O in the cytosol. Iron-sulfur cluster damage (peroxide, spontaneous), spontaneous (no gene). MetaNetX MNXR99585.
- [3Fe-4S] damaged iron-sulfur cluster + Fe2+ -> [4Fe-4S] iron-sulfur cluster in the cytosol. Iron-sulfur cluster repair, encoded by ytfE. MetaNetX MNXR99587.
- 2 [4Fe-4S] iron-sulfur cluster + 2 H+ + 2 Nitric oxide -> 2 [3Fe-4S] damaged iron-sulfur cluster + 2 Iron (Fe3+) + H2O + Nitrous oxide in the cytosol. Iron-sulfur cluster damage (nitrous oxide, spontaneous), spontaneous (no gene). MetaNetX MNXR99586.
- Flavin adenine dinucleotide reduced + 2 Iron (Fe3+) -> Flavin adenine dinucleotide oxidized + 2 Fe2+ + 2 H+ in the cytosol. Fe(III) reduction, encoded by fre. Rhea 30155, 30157; MetaNetX MNXR99524.
- Fe2+ + Protoporphyrin -> 2 H+ + Protoheme in the cytosol. Ferrochelatase (EC 4.99.1.1), encoded by hemH. Rhea 22585, 22586; KEGG R00310; MetaNetX MNXR99471.
- Flavin adenine dinucleotide reduced + 2 Fe2+ + 2 IscS with bound sulfur + IscU scaffold protein -> Flavin adenine dinucleotide oxidized + 6 H+ + 2 IscS sulfur acceptor protein + IscU with bound [2Fe-2S] cluster in the cytosol. ISC [2Fe-2S] Synthesis, encoded by cyaY and iscS and iscU. MetaNetX MNXR100767.
- 4 H+ + IscU with bound [2Fe-2S] cluster -> [2Fe-2S] iron-sulfur cluster + IscU scaffold protein in the cytosol. ISC [2Fe-2S] Transfer, encoded by iscA and iscU. MetaNetX MNXR100769.
- ATP + Flavin adenine dinucleotide reduced + 2 Fe2+ + H2O + SufBCD scaffold complex + 2 SufSE with bound sulfur -> ADP + Flavin adenine dinucleotide oxidized + 7 H+ + Phosphate + SufBCD with bound [2Fe-2S] cluster + 2 SufSE sulfur acceptor complex in the cytosol. SUF [2Fe-2S] Synthesis, encoded by cyaY and sufB and sufC and sufD and sufE and sufS. MetaNetX MNXR104150.
- ATP + Flavin adenine dinucleotide reduced + 2 Fe2+ + H2O + SufBCD with bound [2Fe-2S] cluster + 2 SufSE with bound sulfur -> ADP + Flavin adenine dinucleotide oxidized + 7 H+ + Phosphate + SufBCD with two bound [2Fe-2S] clusters + 2 SufSE sulfur acceptor complex in the cytosol. SUF [2Fe-2S] Synthesis II, encoded by cyaY and sufB and sufC and sufD and sufE and sufS. MetaNetX MNXR104151.
- Flavin adenine dinucleotide reduced + 2 H+ + SufBCD with two bound [2Fe-2S] clusters -> Flavin adenine dinucleotide oxidized + SufBCD with bound [4Fe-4S] cluster in the cytosol. SUF [4Fe-4S] Reduction, encoded by sufB and sufC and sufD. MetaNetX MNXR104171.
- 4 H+ + SufBCD with bound [4Fe-4S] cluster -> [4Fe-4S] iron-sulfur cluster + SufBCD scaffold complex in the cytosol. SUF [4Fe-4S] Transfer, encoded by sufA and sufB and sufC and sufD. MetaNetX MNXR104172.
- [4Fe-4S] iron-sulfur cluster + 2 S-Adenosyl-L-methionine + H+ + Nicotinamide adenine dinucleotide + Octanoate (protein bound) -> [2Fe-2S] iron-sulfur cluster + 2 5'-Deoxyadenosine + 2 Fe2+ + Lipoate (protein bound) + 2 L-Methionine + Nicotinamide adenine dinucleotide - reduced in the cytosol. Lipoate synthase, encoded by lipA. MetaNetX MNXR101090.
- 5'-Deoxyadenosine + H2O -> 5'-deoxyribose + Adenine in the cytosol. 5'-deoxyadenosine nuclosidase, encoded by mtn. Rhea 29862, 29860; MetaNetX MNXR95069.
- Fe2+ + Sirohydrochlorin -> 3 H+ + Siroheme in the cytosol. Sirohydrochlorin ferrochelatase (EC 4.99.1.4), encoded by cysG. Rhea 24360, 24361; KEGG R02864; MetaNetX MNXR104375.
- [2Fe-1S] desulfurated iron-sulfur cluster + ATP + H2O + SufBCD scaffold complex + SufSE with bound sulfur -> ADP + 5 H+ + Phosphate + SufBCD with bound [2Fe-2S] cluster + SufSE sulfur acceptor complex in the cytosol. SUF [2Fe-2S] regeneration, encoded by sufB and sufC and sufD and sufE and sufS. MetaNetX MNXR104149.
- 4 H+ + SufBCD with bound [2Fe-2S] cluster -> [2Fe-2S] iron-sulfur cluster + SufBCD scaffold complex in the cytosol. SUF [2Fe-2S] Transfer, encoded by sufA and sufB and sufC and sufD. MetaNetX MNXR104152.
- L-Cysteine + SufSE sulfur acceptor complex -> L-Alanine + SufSE with bound sulfur in the cytosol. SUF Cysteine desulfuration, encoded by sufE and sufS. MetaNetX MNXR104298.
- IscS with bound sulfur + MoaD Protein with bound AMP + Nicotinamide adenine dinucleotide - reduced -> AMP + IscS sulfur acceptor protein + MoaD Protein with thiocarboxylate + Nicotinamide adenine dinucleotide in the cytosol. MoaD sulfuration (nadh, assumed), encoded by iscS and moaD. MetaNetX MNXR101682.
- Cyclic pyranopterin monophosphate + Copper + 2 MoaD Protein with thiocarboxylate -> 5 H+ + 2 MoaD Protein with carboxylate + Molybdopterin in the cytosol. Molybdopterin synthase, encoded by moaD and moaE. MetaNetX MNXR143253.
- ATP + H+ + MoaD Protein with carboxylate -> MoaD Protein with bound AMP + Diphosphate in the cytosol. Molybdopterin synthase sulfurylase, encoded by moeB. MetaNetX MNXR101736.
- ATP + H+ + Molybdopterin -> Adenylated molybdopterin + Diphosphate in the cytosol. Molybdopterin adenylyltransferase (EC 2.7.7.75), encoded by mog. Rhea 31333, 31334; KEGG R09726; MetaNetX MNXR101730.
- Molybdenum cofactor + Adenylated molybdopterin -> AMP + Bis-molybdenum cofactor + Copper in the cytosol. Bis-molybdenum cofactor synthase, encoded by moeA. MetaNetX MNXR138144.
- Bis-molybdenum cofactor + GTP + H+ -> Bis-molybdopterin mono-guanine dinucleotide + Diphosphate in the cytosol. Bis-molybdopterin guanine dinucleotide synthase (single GDP), encoded by mobA or (mobA and mobB). MetaNetX MNXR96315.
- Bis-molybdopterin mono-guanine dinucleotide + GTP + H+ -> Bis-molybdopterin guanine dinucleotide + Diphosphate in the cytosol. Bis-molybdopterin guanine dinucleotide synthase, encoded by mobA or (mobA and mobB). MetaNetX MNXR96316.
- Adenylated molybdopterin + Tungsten binding cofactor -> AMP + Tungsten bispterin cofactor + Copper in the cytosol. Tungsten bispterin cofactor synthase, encoded by moeA. MetaNetX MNXR138151.
- Tungsten bispterin cofactor + GTP + H+ -> Tungsten bispterin cofactor mono-guanine dinucleotide + Diphosphate in the cytosol. Tungsten bispterin guanine dinucleotide synthase (single GDP), encoded by mobA or (mobA and mobB). MetaNetX MNXR96356.
- Tungsten bispterin cofactor mono-guanine dinucleotide + GTP + H+ -> Tungsten bispterin cofactor guanine dinucleotide + Diphosphate in the cytosol. Tungsten bispterin guanine dinucleotide synthase, encoded by mobA or (mobA and mobB). MetaNetX MNXR96357.
- 2 H+ + Molybdate + Adenylated molybdopterin -> AMP + Copper + H2O + Molybdenum cofactor in the cytosol. Molybdenum cofactor synthase, encoded by moeA. MetaNetX MNXR138626.
- CTP + H+ + Molybdenum cofactor -> Molybdopterin cytosine dinucleotide + Diphosphate in the cytosol. Molybdopterin cytidine dinucleotide synthase, encoded by ygfJ. MetaNetX MNXR138625.
- GTP + H+ + Molybdenum cofactor -> Molybdopterin guanine dinucleotide + Diphosphate in the cytosol. Molybdopterin guanine dinucleotide synthase, encoded by mobA or (mobA and mobB). MetaNetX MNXR138629.
- 2 H+ + Adenylated molybdopterin + Tungstate -> AMP + Copper + H2O + Tungsten binding cofactor in the cytosol. Tungsten pterin cofactor synthase, encoded by moeA. MetaNetX MNXR138920.
- ATP + L-Cysteine + 1-deoxy-D-xylulose 5-phosphate + L-Tyrosine -> 4-Hydroxy-benzyl alcohol + 4-Methyl-5-(2-phosphoethyl)-thiazole + L-Alanine + AMP + CO2 + H2O + H+ + Diphosphate in the cytosol. Thiazole phosphate synthesis, encoded by iscS and thiF and (thiH and thiG) and thiI and thiS. MetaNetX MNXR104858.
- ATP + L-Cysteine + L-Glutamate -> ADP + Gamma-L-Glutamyl-L-cysteine + H+ + Phosphate in the cytosol. Gamma-glutamylcysteine synthetase (EC 6.3.2.2), encoded by gshA. Rhea 13285, 13287; KEGG R00894; MetaNetX MNXR100074.
- ATP + Gamma-L-Glutamyl-L-cysteine + Glycine -> ADP + Reduced glutathione + H+ + Phosphate in the cytosol. Glutathione synthetase (EC 6.3.2.3), encoded by gshB. Rhea 13558, 13557; KEGG R00497; MetaNetX MNXR100450.
- Formaldehyde + Reduced glutathione <-> Hydroxymethylglutathione in the cytosol. Formaldehyde glutathione ligase (spontaneous) (EC 4.4.1.22), spontaneous (no gene). Rhea 22488, 22490; KEGG R06982; MetaNetX MNXR99239.
- Hydroxymethylglutathione + Nicotinamide adenine dinucleotide <-> S-Formylglutathione + H+ + Nicotinamide adenine dinucleotide - reduced in the cytosol. Formaldehyde dehydrogenase (EC 1.1.1.284), encoded by frmA. Rhea 19985, 19987; KEGG R06983; MetaNetX MNXR99237.
- S-Formylglutathione + H2O -> Formate + Reduced glutathione + H+ in the cytosol. S-Formylglutathione hydralase (EC 3.1.2.12), encoded by yeiG or frmB. Rhea 14963, 14964; KEGG R00527; MetaNetX MNXR104357.
- Oxidized glutathione + H+ + Nicotinamide adenine dinucleotide phosphate - reduced <-> 2 Reduced glutathione + Nicotinamide adenine dinucleotide phosphate in the cytosol. Glutathione oxidoreductase (EC 1.8.1.7), encoded by gor. Rhea 11740, 11743; KEGG R00115; MetaNetX MNXR100098.
- ATP + L-Glutamate + TRNA (Glu) -> AMP + L-Glutamyl-tRNA(Glu) + Diphosphate in the cytosol. Glutamyl-tRNA synthetase (EC 6.1.1.17, 6.1.1.24), encoded by gltX. KEGG R05578; MetaNetX MNXR100295.
- L-Glutamyl-tRNA(Glu) + H+ + Nicotinamide adenine dinucleotide phosphate - reduced -> L-Glutamate 1-semialdehyde + Nicotinamide adenine dinucleotide phosphate + TRNA (Glu) in the cytosol. Glutamyl-tRNA reductase (EC 1.2.1.70), encoded by hemA. KEGG R04109; MetaNetX MNXR100294.
- L-Glutamate 1-semialdehyde <-> 5-Amino-4-oxopentanoate in the cytosol. Glutamate-1-semialdehyde aminotransferase (EC 5.4.3.8), encoded by hemL. Rhea 14265, 14267; KEGG R02272; MetaNetX MNXR99850.
- 2 5-Amino-4-oxopentanoate -> 2 H2O + H+ + Porphobilinogen in the cytosol. Porphobilinogen synthase (EC 4.2.1.24), encoded by hemB. Rhea 24064, 24066; KEGG R00036; MetaNetX MNXR103095.
- H2O + 4 Porphobilinogen -> Hydroxymethylbilane + 4 Ammonium in the cytosol. Hydroxymethylbilane synthase (EC 2.5.1.61, 4.3.1.8), encoded by hemC. Rhea 13187, 13186; KEGG R00084; MetaNetX MNXR100658.
- Hydroxymethylbilane -> H2O + Uroporphyrinogen III in the cytosol. Uroporphyrinogen-III synthase (EC 4.2.1.75), encoded by hemD. Rhea 18966, 18968; KEGG R03165; MetaNetX MNXR105139.
- 2 S-Adenosyl-L-methionine + Uroporphyrinogen III -> 2 S-Adenosyl-L-homocysteine + Dihydrosirohydrochlorin + H+ in the cytosol. Uroporphyrinogen methyltransferase (EC 2.1.1.107), encoded by hemX or cysG. Rhea 32462, 32461; KEGG R03194; MetaNetX MNXR105137.
- Dihydrosirohydrochlorin + Nicotinamide adenine dinucleotide -> H+ + Nicotinamide adenine dinucleotide - reduced + Sirohydrochlorin in the cytosol. Sirohydrochlorin dehydrogenase (NAD) (EC 1.3.1.76), encoded by cysG. Rhea 15613, 15614; KEGG R03947; MetaNetX MNXR104373.
- Co2+ + Dihydrosirohydrochlorin -> Cobalt-precorrin-2 + 2 H+ in the cytosol. Sirohydrochlorin cobaltochelatase (EC 4.99.1.3), encoded by cysG. Rhea 26269, 26270; MetaNetX MNXR97796.
- 4 H+ + Uroporphyrinogen III -> 4 CO2 + Coproporphyrinogen III in the cytosol. Uroporphyrinogen decarboxylase (uroporphyrinogen III) (EC 4.1.1.37), encoded by hemE. Rhea 19868, 19865; KEGG R03197; MetaNetX MNXR105140.
- Coproporphyrinogen III + 2 H+ + O2 -> 2 CO2 + 2 H2O + Protoporphyrinogen IX in the cytosol. Coproporphyrinogen oxidase (O2 required) (EC 1.3.3.3), encoded by hemF. Rhea 18257, 18258; KEGG R03220; MetaNetX MNXR96880.
- 1.5 O2 + Protoporphyrinogen IX -> 3 H2O + Protoporphyrin in the cytosol. Protoporphyrinogen oxidase (aerobic) (EC 1.3.3.4), encoded by hemG. MetaNetX MNXR103128.
- 3 Fumarate + Protoporphyrinogen IX -> Protoporphyrin + 3 Succinate in the cytosol. Protoporphyrinogen oxidase (anaerobic) (EC 1.3.3.4), encoded by hemG. MetaNetX MNXR103130.
- 2 S-Adenosyl-L-methionine + Coproporphyrinogen III -> 2 CO2 + 2 5'-Deoxyadenosine + 2 L-Methionine + Protoporphyrinogen IX in the cytosol. Oxygen Independent coproporphyrinogen-III oxidase (EC 1.3.98.3, 1.3.99.22), encoded by hemN. Rhea 15425, 15427; KEGG R06895; MetaNetX MNXR96881.